MNXR169139: type I protein arginine methyltransferase

Reaction: L-arginyl-[protein] (MNXM1090164) + 2 S-adenosyl-L-methionine (MNXM1363767) = N(omega),N(omega)-dimethyl-L-arginyl-[protein] (MNXM1090408) + 2 S-adenosyl-L-homocysteine (MNXM1102167)
Not balanced or not checked.
Compounds:
- L-arginyl-[protein] (MNXM1090164; rheaG:10532)
- S-adenosyl-L-methionine (MNXM1363767; chebi:59789), C15H23N6O5S, charge 1, SMILES C[S+](CC[C@H]([NH3+])C(=O)[O-])C[C@H]1O[C@@H](N2C=NC3=C2N=CN=C3N)[C@H](O)[C@@H]1O
- N(omega),N(omega)-dimethyl-L-arginyl-[protein] (MNXM1090408; rheaG:11991)
- S-adenosyl-L-homocysteine (MNXM1102167; chebi:57856), C14H20N6O5S, charge 0, SMILES NC1=NC=NC2=C1N=CN2[C@@H]1O[C@H](CSCC[C@H]([NH3+])C(=O)[O-])[C@@H](O)[C@H]1O
EC numbers: 2.1.1.319 (type I protein arginine methyltransferase)

The same reaction in each source database:
- Rhea 48096: L-arginyl-[protein] + 2 S-adenosyl-L-methionine = N(omega),N(omega)-dimethyl-L-arginyl-[protein] + 2 S-adenosyl-L-homocysteine + 2 H(+)
